microRNA: mmu-miR-3069-3p
Species: Mus musculus
Database: miRTarBase
Content: experimentally tested microRNA to target interactions; genes are those of the organism named

Weak evidence from HITS-CLIP, PMID 21258322 (3):
Glrx2, Nfatc4, Tnfrsf1b

Weak evidence from HITS-CLIP, PMID 23142080 (4):
Hecw1, Cd69, Tgfbr3, Spn

Weak evidence from HITS-CLIP, PMID 23597149 (1):
Nudt18

Weak evidence from HITS-CLIP, PMID 25083871 (1):
Slc72a1

Weak evidence from HITS-CLIP, PMID 26203562 (1):
- Gpx5 (glutathione peroxidase 5)
